NEFM: pathway-derived functional interactions
Reactome functional interaction network. Organism: Homo sapiens.

- NEFM is acted on by [expression control] NFIC.